Becn1: innate immunity interactions
Curated in InnateDB. Organism: Mus musculus.

- 1700021K19Rik interacts with Becn1 (physical association). tandem affinity purification, liver, PMID 19270693
- Bcl2 interacts with Becn1 (physical association). anti tag coimmunoprecipitation, fibroblast, embryonic fibroblast cell line, PMID 18281291; coimmunoprecipitation, macrophage, ascites, PMID 18772134; anti bait coimmunoprecipitation, PMID 22258505; affinity chromatography technology, PMID 18281291; affinity chromatography technology, PMID 18772134
- Becn1 physically associates with Becn1 (physical association; Becn1 as self, Becn1 as self). tandem affinity purification, brain, PMID 19270693
- Complex of 5 interactors (physical association). anti tag coimmunoprecipitation, macrophage, ascites, PMID 22423966
- Complex of 5 interactors (physical association). anti tag coimmunoprecipitation, macrophage, ascites, PMID 22423967
- KIAA0226 interacts with Becn1 (physical association). anti tag coimmunoprecipitation, macrophage, ascites, PMID 22423967
- MYD88 interacts with Becn1 (physical association). anti tag coimmunoprecipitation, macrophage, ascites, PMID 18772134
- Myd88 interacts with Becn1 (physical association). coimmunoprecipitation, macrophage, ascites, PMID 18772134; affinity chromatography technology, PMID 18772134
- PIK3R4 interacts with Becn1 (physical association). anti tag coimmunoprecipitation, fibroblast, embryonic fibroblast cell line, PMID 18843052
- Pik3c3 interacts with Becn1 (physical association). tandem affinity purification, liver, PMID 19270693; anti bait coimmunoprecipitation, PMID 23974797; affinity chromatography technology, PMID 23569248
- Pik3r4 interacts with Becn1 (physical association). tandem affinity purification, liver, PMID 19270693
- Sh3glb1 interacts with Becn1 (physical association). coimmunoprecipitation, fibroblast, embryonic fibroblast cell line, PMID 17891140
- TICAM1 interacts with Becn1 (physical association). anti tag coimmunoprecipitation, macrophage, ascites, PMID 18772134
- Ticam1 interacts with Becn1 (physical association). coimmunoprecipitation, macrophage, ascites, PMID 18772134; affinity chromatography technology, PMID 18772134
- Tlr4 interacts with Becn1 (physical association). coimmunoprecipitation, macrophage, ascites, PMID 18772134; affinity chromatography technology, PMID 18772134
- Traf6 interacts with Becn1 (physical association). coimmunoprecipitation, macrophage, ascites, PMID 20501938
- Uvrag interacts with Becn1 (physical association). tandem affinity purification, liver, PMID 19270693